Organism: Escherichia coli K-12 MG1655
EC: 6.1.1.7, 6.-.-.-
Location: Cytoplasm
General function: Involved in nucleotide binding
Specific function: Edits incorrectly charged Ser-tRNA(Ala) and Gly- tRNA(Ala) but not incorrectly charged Ser-tRNA(Thr)

## Reactions
Adenosine triphosphate + L-Alanine + tRNA(Ala) <=> Adenosine monophosphate + Pyrophosphate + L-Alanyl-tRNA
L-Alanine + Adenosine triphosphate + Hydrogen ion + tRNA(Ala) => Pyrophosphate + Adenosine monophosphate + L-alanyl-tRNA(Ala)
L-Alanine + Adenosine triphosphate + tRNA(Ala) => L-Alanyl-tRNA(Ala) + Adenosine monophosphate + Pyrophosphate

## Metabolites
Adenosine monophosphate; Adenosine triphosphate; Hydrogen ion; L-Alanine; L-Alanyl-tRNA; Pyrophosphate; tRNA(Ala)

## Gene Ontology
Component: cell part; cytoplasm; intracellular part
Function: adenyl nucleotide binding; adenyl ribonucleotide binding; alanine-tRNA ligase activity; aminoacyl-tRNA ligase activity; ATP binding; binding; catalytic activity; ligase activity; ligase activity, forming aminoacyl-tRNA and related compounds; ligase activity, forming carbon-oxygen bonds; nucleic acid binding; nucleoside binding; nucleotide binding; purine nucleoside binding
Process: alanyl-tRNA aminoacylation; biosynthetic process; cellular macromolecule biosynthetic process; cellular macromolecule metabolic process; macromolecule biosynthetic process; macromolecule metabolic process; metabolic process; ncRNA metabolic process; RNA metabolic process; translation; tRNA aminoacylation; tRNA aminoacylation for protein translation; tRNA metabolic process

## References
PMID 18172502, PMID 12554667, PMID 9278503, PMID 18723508, PMID 19661429, PMID 20010690, PMID 16738553, PMID 7005898, PMID 1712632, PMID 8604133, PMID 8292605, PMID 6256345, PMID 7025207, PMID 7005211, PMID 8393005, PMID 9205837, PMID 18723842

Protein: Alanyl-tRNA synthetase (alaS, b2697, UniProt P00957); also called Alanine--tRNA ligase, AlaRS